MNXR115859: 2,3,4-saturated fatty acyl-[acp] dehydrogenase

Reaction: a trans-2-enoyl-[acyl-carrier protein] (MNXM162559) + H(+) (MNXM1) + NADPH (MNXM738702) = NADP(+) (MNXM5) + a 2,3,4-saturated fatty acyl-[acp] (MNXM739117)
Mass and charge balanced.
EC numbers: 1.3.1.10 (enoyl-[acyl-carrier-protein] reductase (NADPH, Si-specific)); 1.3.1.104 (enoyl-[acyl-carrier-protein] reductase); 1.3.1.39 (enoyl-[acyl-carrier-protein] reductase (NADPH, Re-specific))

The same reaction in each source database:
- MetaCyc ENOYL-ACP-REDUCT-NADPH-RXN (2,3,4-saturated fatty acyl-[acp] dehydrogenase): a 2,3,4-saturated fatty acyl-[acp] + NADP+ <= NADPH + a trans-2-enoyl-[acyl-carrier protein] + H+
